Relations of Homo sapiens SLC6A2 in HumanCyc, through Pathway Commons
Pathway Commons derived these pairs by rule from the database's reactions. Any PMIDs belong to those reactions, and may not test the pair.

SLC6A2 catalyses a step that follows the step catalysed by ATP1A1 [PMID 2008212, 2430951, 2477373, 2559024, 2838329, 8798450 and 14 more]; ATP1A2 [PMID 2008212, 2430951, 2477373, 2559024, 2838329, 8798450 and 14 more]; ATP1A3 [PMID 2008212, 2430951, 2477373, 2559024, 2838329, 8798450 and 14 more]; ATP1A4 [PMID 2008212, 2430951, 2477373, 2559024, 2838329, 8798450 and 14 more]; ATP1B1 [PMID 2008212, 2430951, 2477373, 2559024, 2838329, 8798450 and 14 more]; ATP1B2 [PMID 2008212, 2430951, 2477373, 2559024, 2838329, 8798450 and 14 more]; ATP1B3 [PMID 2008212, 2430951, 2477373, 2559024, 2838329, 8798450 and 14 more]; FXYD2 [PMID 2008212, 2430951, 2477373, 2559024, 2838329, 8798450 and 10 more]; NKAIN1; NKAIN2; NKAIN3; NKAIN4; SLC24A2 [PMID 9478004, 10484410, 10662833, 11294880, 12379639, 12719981 and 1 more]; SLC24A3 [PMID 9478004, 10484410, 10662833, 11294880, 12379639, 12719981 and 1 more]; SLC24A4; SLC24A5; SLC8A1; SLC8A2 [PMID 2484986, 12406570, 12719981].
SLC6A2 catalyses a step that precedes the step catalysed by ATP1A1 [PMID 2008212, 2430951, 2477373, 2559024, 2838329, 8798450 and 13 more]; ATP1A2 [PMID 2008212, 2430951, 2477373, 2559024, 2838329, 8798450 and 13 more]; ATP1A3 [PMID 2008212, 2430951, 2477373, 2559024, 2838329, 8798450 and 13 more]; ATP1A4 [PMID 2008212, 2430951, 2477373, 2559024, 2838329, 8798450 and 13 more]; ATP1B1 [PMID 2008212, 2430951, 2477373, 2559024, 2838329, 8798450 and 13 more]; ATP1B2 [PMID 2008212, 2430951, 2477373, 2559024, 2838329, 8798450 and 13 more]; ATP1B3 [PMID 2008212, 2430951, 2477373, 2559024, 2838329, 8798450 and 13 more]; COMT [PMID 1847521, 12719981, 17880176]; FXYD2 [PMID 2008212, 2430951, 2477373, 2559024, 2838329, 8798450 and 9 more]; MAOA [PMID 2008212, 8211186, 8920635, 9653080, 10684912, 11812236 and 2 more]; NKAIN1; NKAIN2; NKAIN3; NKAIN4; PNMT [PMID 2008212, 3372503, 10684912, 11900856, 12719981, 13863458]; SLC24A2 [PMID 9478004, 10484410, 10662833, 11294880, 12379639, 12719981 and 1 more]; SLC24A3 [PMID 9478004, 10484410, 10662833, 11294880, 12379639, 12719981 and 1 more]; SLC24A4; SLC24A5 [PMID 2008212, 10684912, 18166528, 23010199, 23364476]; SLC8A1; SLC8A2 [PMID 2484986, 12406570, 12719981]; TOMT.
SLC6A2 controls transport of the chemical (R)-noradrenaline(1+) [PMID 2008212, 10684912]; sodium(1+) [PMID 2008212, 10684912].